MNXR150779: malonyl-CoA:hexanoate malonyltransferase (norsolorinic acid anthrone-forming)

Reaction: 7 malonyl-CoA + Hexanoyl-[acp] = noranthrone + 7 CO2 + 7 CoA + Acyl-carrier protein + 2 H2O
Not balanced or not checked.
Compounds:
- malonyl-CoA (MNXM1106093; chebi:57384), C24H33N7O19P3S, charge -5, SMILES CC(C)(COP(=O)([O-])OP(=O)([O-])OC[C@H]1O[C@@H](N2C=NC3=C2N=CN=C3N)[C@H](O)[C@@H]1OP(=O)([O-])[O-])[C@@H](O)C(=O)NCCC(=O)NCCSC(=O)CC(=O)[O-]
- Hexanoyl-[acp] (MNXM728619; chebi:5704), C6H11OS*, charge 0, SMILES [*]SC(=O)CCCCC
- noranthrone (MNXM12483; chebi:77904), C20H19O6, charge -1, SMILES CCCCCC(=O)C1=C(O)C=C2CC3=C(C(=O)C2=C1O)C(O)=CC([O-])=C3
- CO2 (MNXM13; chebi:16526), CO2, charge 0, SMILES O=C=O
- CoA (MNXM727276; chebi:57287), C21H32N7O16P3S, charge -4, SMILES CC(C)(COP(=O)([O-])OP(=O)([O-])OC[C@H]1O[C@@H](N2C=NC3=C2N=CN=C3N)[C@H](O)[C@@H]1OP(=O)([O-])[O-])[C@@H](O)C(=O)NCCC(=O)NCCS
- Acyl-carrier protein (MNXM740694; keggC:C00229), H4S*, charge 0, SMILES [H]S[*]([H])([H])[H]
- H2O (WATER; mnx:WATER), H2O, charge 0, SMILES [H]O[H]
EC numbers: 2.3.1.221 (noranthrone synthase)

The same reaction in each source database:
- KEGG R10239 (malonyl-CoA:hexanoate malonyltransferase (norsolorinic acid anthrone-forming)): 7 Malonyl-CoA + Hexanoyl-[acp] <=> 7 CoA + Norsolorinic acid anthrone + Acyl-carrier protein + 7 CO2 + 2 H2O
